One subsystem of Feist2014 - Geobacter metallireducens GS-15 metabolism (BioModels MODEL2204190002), a genome-scale metabolic model of Geobacter metallireducens: 1 reaction and 2 genes.

- 4-Hydroxy-benzyl alcohol [extra-organism] ⇌ 4-Hydroxy-benzyl alcohol [periplasm]. 4-hydroxy-benzyl alcohol transport via diffusion (extracellular to periplasm), encoded by Gmet_1832 or Gmet_2727.

Subsystem: Transport, Outer Membrane Porin